Drug: Gildeuretinol acetate (USAN)
KEGG drug D12714

## Properties
- Formula: C22H32O2
- Exact mass: 331.2591
- Mol weight: 328.49

## Efficacy
- Vitamin A dimerization inhibitor

## Comment
- Treatment of Stargardt Disease, inherited retinal dystrophies, and age-related macular degeneration, including geographic atrophy
- Chemical structure group: DG03276

## Cross-references
- PubChem: 497621127
